Wnt/TOR and Wnt/STOP signaling pathways
Wnt/β-Catenin Signaling in Liver Development, Homeostasis, and Pathobiology. Jacquelyn O. Russell, et al. Annu Rev Pathol. ;13:351-378. PMC5927358, F3

Wnt/TOR and Wnt/STOP signaling pathways. (Left) In the Wnt/TOR pathway, in the absence of Wnt ligands, GSK3β phosphorylates and activates TSC2, which, in turn, inhibits mTORC1 activity. Binding of the Wnt protein to its receptor and coreceptor leads to sequestration of the destruction complex, including GSK3β, into multivesicular bodies. This prevents activation of TSC2, leading to activation of mTORC1 and promotion of protein translation. (Right) In the Wnt/STOP pathway, the activity of GSK3β promotes phosphorylation and proteasomal degradation of a multitude of target proteins. Upon Wnt ligand binding and sequestration of GSK3β into multivesicular bodies, these GSK3β-target proteins are no longer targeted for degradation and accumulate in the cytoplasm. Abbreviations: APC, adenomatous polyposis coli; CK1α, casein kinase 1α; Dvl, Dishevelled; GSK3β, glycogen synthase kinase 3β; LRP, lipoprotein receptor-related protein; mTOR, mechanistic target of rapamycin; mTORC1, mTOR complex 1; TSC2, tuberous sclerosis complex 2; Wnt/STOP, Wnt-dependent stabilization of proteins; Wnt/TOR, Wnt-dependent regulation of mTOR.

Text mining of the figure suggests these Homo sapiens genes: APC, TSC2, LRP6, LRP5, GSK3B
Text mining of the figure suggests these Mus musculus genes: Apc, tor, Tsc2, Lrp6, Lrp5, Gsk3b
